# Temoporfin
KEGG compound C11730
Also called: Foscan

Properties:
  Formula: C44H32N4O4
  Exact mass: 680.2424
  Mol weight: 680.7493

Comment:
  Same as: D06066

Cross-references:
  CAS: 122341-38-2
  PubChem: 13895
  ChEBI: 9437
  NIKKAJI: J609.499F
